SP/SA is necessary for Hebbian long-term depressions
Synaptopodin: a key regulator of Hebbian plasticity. Pei You Wu, et al. Front Cell Neurosci. 2024;18(NA). PMC11576213, F2

SP/SA is necessary for Hebbian long-term depressions. In WT spines that contain SP/SA, mGluR5 is stabilized by long Homers in the presence of SP. Upon activation of mGluR1/5, they trigger the release of phospholipase C (PLC), diacylglycerol (DAG) and Inositol trisphosphate (IP3) to activate IP3R and ribosomes. IP3R and ribosomes are found on SA, and they release Ca2+ and produce “LTD proteins” in order to promote endocytosis of AMPAR (signaling pathway shown in black arrows). NMDAR-LTD requires calcium entry from both NMDAR and RYR to activate the calcium-sensitive enzymes (calcineurin, PP1), to induce AMPAR internalization (signaling pathway shown in green arrows). In SPKO, due to the absence of SP and SA in spines, the postsynaptic mechanism of mGluR-LTD is completely switched to presynaptic mechanism through endocannabinoid signaling. The endocannabinoid is produced by mGluR1 alone, due to the loss of mGluR5 in the absence of SP, and retrograde signals back to presynaptic CB1R, leading to decreased glutamate release. As for NMDAR-LTD, the loss of RYR in the absence of SP/SA impairs intracellular Ca2+ release, leading to improper enzymatic signaling

Automatic matches of the figure's words to Homo sapiens gene names (unchecked): HSPG2, PLCE1, PLCZ1, PLCB1, PLCB2, PLCB3, PLCB4, PLCD1, PLCD3, PLCD4, PLCG1, PLCG2, PPA1, NPY4R, NPY4R2, MYMY1, GRM1, GRM5, ITPR1, ITPR3, RYR1, RYR2, RYR3, HOMER1, DLG4, GRIN1, GRIN2A, GRIN2B, GRIN2C, GRIN2D, GRIN3A, GRIN3B, CNR1
